Pathway: riboflavin biosynthesis
Organism: Stutzerimonas stutzeri (strain A1501) (Pseudomonas stutzeri)

Class: Cofactor biosynthesis

Sub-pathway: riboflavin from 2-hydroxy-3-oxobutyl phosphate and 5-amino-6-(D-ribitylamino)uracil
Step 1 of 2: 6,7-dimethyl-8-ribityllumazine synthase, gene ribH (PST_0838), UniProt A4VHT4, EC 2.5.1.78
  (2S)-2-hydroxy-3-oxobutyl phosphate + 5-amino-6-(D-ribitylamino)uracil = 6,7-dimethyl-8-(1-D-ribityl)lumazine + phosphate + 2 H2O + H(+) [RHEA:26152]
  Evidence for the pathway: by sequence model
